EC 3.1.1.35: dihydrocoumarin hydrolase

Class: Hydrolases (EC 3.-.-.-) > Acting on ester bonds (EC 3.1.-.-) > Carboxylic ester hydrolases (EC 3.1.1.-)
Reaction catalysed:
- 3,4-dihydrocoumarin + H2O = 3-(2-hydroxyphenyl)propanoate + H(+)
Rhea reactions: 3,4-dihydrocoumarin + H2O = 3-(2-hydroxyphenyl)propanoate + H(+) (RHEA:10360)
Comments:
- Also hydrolyzes some other benzenoid 1,4-lactones.

Swiss-Prot proteins (1 in 1 organisms):
- Acinetobacter calcoaceticus: dch (Q83WC8)
